Pathway: tRNA-queuosine biosynthesis
Organism: Cereibacter sphaeroides (strain ATCC 17023 / DSM 158 / JCM 6121 / CCUG 31486 / LMG 2827 / NBRC 12203 / NCIMB 8253 / ATH 2.4.1.) (Rhodobacter sphaeroides)

Class: tRNA modification

Member: S-adenosylmethionine:tRNA ribosyltransferase-isomerase, gene queA (RHOS4_15640), UniProt Q3J252, EC 2.4.99.17
  7-aminomethyl-7-carbaguanosine(34) in tRNA + S-adenosyl-L-methionine = epoxyqueuosine(34) in tRNA + adenine + L-methionine + 2 H(+) [RHEA:32155]
  Location: Cytoplasm
  Function: Transfers and isomerizes the ribose moiety from AdoMet to the 7-aminomethyl group of 7-deazaguanine (preQ1-tRNA) to give epoxyqueuosine (oQ-tRNA).
  Evidence for the pathway: by sequence model
Member: Queuine tRNA-ribosyltransferase, gene tgt (RHOS4_14420), UniProt Q3J2H4, EC 2.4.2.29
  7-aminomethyl-7-carbaguanine + guanosine(34) in tRNA = 7-aminomethyl-7-carbaguanosine(34) in tRNA + guanine [RHEA:24104]
  Cofactors: Zn(2+)
  Function: Catalyzes the base-exchange of a guanine (G) residue with the queuine precursor 7-aminomethyl-7-deazaguanine (PreQ1) at position 34 (anticodon wobble position) in tRNAs with GU(N) anticodons (tRNA-Asp, -Asn, -His and -Tyr). Catalysis occurs through a double-displacement mechanism. The nucleophile active site attacks the C1' of nucleotide 34 to detach the guanine base from the RNA, forming a covalent enzyme-RNA intermediate. The proton acceptor active site deprotonates the incoming PreQ1, allowing a nucleophilic attack on the C1' of the ribose to form the product. After dissociation, two additional enzymatic reactions on the tRNA convert PreQ1 to queuine (Q), resulting in the hypermodified nucleoside queuosine (7-(((4,5-cis-dihydroxy-2-cyclopenten-1-yl)amino)methyl)-7-deazaguanosine).
  Evidence for the pathway: by sequence model
